An enzyme

Reaction
  GDP-mannose + (phosphomannan)n = GMP + (phosphomannan)n+1

Reactions in KEGG
  GDP-mannose + Phosphomannan <=> GMP + Phosphomannan mannosephosphate (R03924)

Substrates
  GDP-mannose; (phosphomannan)n

Products
  GMP; (phosphomannan)n+1

Name of this enzyme: phosphomannan mannosephosphotransferase
EC 2.7.8.9
Class: Transferases > Transferring phosphorus-containing groups > Transferases for other substituted phosphate groups
Systematic name: GDP-mannose:phosphomannan mannose phosphotransferase

History
  EC 2.7.8.9 created 1972

References
  Bretthauer RK et al. Phosphate and mannose transfer from guanosine diphosphate mannose to yeast mannan acceptors. Biochem Biophys Res Commun 37:820-7 (1969) PMID:4311996
